cnp (ZFIN:ZDB-GENE-030521-29)
GO-CAM causal activity model. Organism: Danio rerio.

Annotated activities:
- cnp has 2',3'-cyclic-nucleotide 3'-phosphodiesterase activity [direct assay: PMID 16765331]
- cnp acts causally upstream of or within axon regeneration [direct assay: PMID 10098837]
Other statements:
- cnp (located in cytosol) [direct assay: PMID 16765331]